GLUL mutation
KEGG variant 2752v1, Homo sapiens
Type: Loss of function
Gene: GLUL  glutamate-ammonia ligase

[Variations]
* mutations; OmimVar: 138290

[Networks]
* Neuroactive ligand signaling (nt06544)

[Diseases]
* Congenital systemic glutamine deficiency (H00923)

[References]
* Haberle J et al. Congenital glutamine deficiency with glutamine synthetase mutations. N Engl J Med 353:1926-33 (2005) PMID:16267323
